A mathematical model (Homo sapiens)

727. v741 ERK#P#P +  (ErbB1:ErbB4)#P:GAP:Grb2:Gab1##P  -> (ErbB1:ErbB4)#P:GAP:Grb2:Gab1#P_ERK#P#P  k111 kd111: ERK_PP + (ErbB1:ErbB4)_P:GAP:Grb2:Gab1_P [plasma membrane] (c410) <=> (ErbB1:ErbB4)_P:GAP:Grb2:Gab1_P_ERK_PP
   rate = k111 * c59 * c410 - kd111 * c438
728. v742 (ERK#P#P)_i +  (ErbB1:ErbB4)#P:GAP:Grb2:Gab1##P  -> (ErbB1:ErbB4)#P:GAP:Grb2:Gab1#P:ERK#P#P_i  k111 kd111: (ERK_PP)_i + (ErbB1:ErbB4)_P:GAP:Grb2:Gab1_P [plasma membrane] (c410) <=> (ErbB1:ErbB4)_P:GAP:Grb2:Gab1_P:ERK_PP_i
   rate = k111 * c83 * c410 - kd111 * c440
729. v743 ERK#P#P +  (ErbB1:ErbB3)#P:GAP:Grb2:Gab1##P  -> (ErbB1:ErbB3)#P:GAP:Grb2:Gab1#P:ERK#P#P  k111 kd111: ERK_PP + (ErbB1:ErbB3)_P:GAP:Grb2:Gab1_P [plasma membrane] (c409) <=> (ErbB1:ErbB3)_P:GAP:Grb2:Gab1_P:ERK_PP
   rate = k111 * c59 * c409 - kd111 * c435
730. v744 (ERK#P#P)_i +  (ErbB1:ErbB3)#P:GAP:Grb2:Gab1##P  -> (ErbB1:ErbB3)#P:GAP:Grb2:Gab1#P:ERK#P#P_i  k111 kd111: (ERK_PP)_i + (ErbB1:ErbB3)_P:GAP:Grb2:Gab1_P [plasma membrane] (c409) <=> (ErbB1:ErbB3)_P:GAP:Grb2:Gab1_P:ERK_PP_i
   rate = k111 * c83 * c409 - kd111 * c437
731. v745 ERK#P#P +  ErbB1:ErbB:Gab1#P##  -> (ErbB1:ErbB2)#P:GAP:Grb2:Gab1#P:ERK#P#P  k111 kd111: ERK_PP + ErbB1:ErbB:Gab1_P# <=> (ErbB1:ErbB2)_P:GAP:Grb2:Gab1_P:ERK_PP
   rate = k111 * c59 * c430 - kd111 * c433
732. v746 (ERK#P#P)_i +  ErbB1:ErbB:Gab1#P##  -> (ErbB1:ErbB2)#P:GAP:Grb2:Gab1#P:ERK#P#P_i  k111 kd111: (ERK_PP)_i + ErbB1:ErbB:Gab1_P# <=> (ErbB1:ErbB2)_P:GAP:Grb2:Gab1_P:ERK_PP_i
   rate = k111 * c83 * c430 - kd111 * c434
733. v747 ERK#P#P +  2(EGF:ErbB1):Gab1#P##  -> 2(EGF:ErbB1)#P:GAP:Grb2:(Gab1#P):ERK#P#P  k111 kd111: ERK_PP + 2(EGF:ErbB1):Gab1_P# <=> 2(EGF:ErbB1)_P:GAP:Grb2:(Gab1_P):ERK_PP
   rate = k111 * c59 * c488 - kd111 * c431
734. v748 (ERK#P#P)_i +  2(EGF:ErbB1):Gab1#P##  -> 2(EGF:ErbB1)#P:GAP:Grb2:(Gab1#P):ERK#P#P_i  k111 kd111: (ERK_PP)_i + 2(EGF:ErbB1):Gab1_P# <=> 2(EGF:ErbB1)_P:GAP:Grb2:(Gab1_P):ERK_PP_i
   rate = k111 * c83 * c488 - kd111 * c432
735. v749 ERK#P#P +  (ErbB4:ErbB2)#P:GAP:Grb2:Gab1:#P#P  -> (ErbB4:ErbB2)#P:GAP:Grb2:Gab1#P:ERK#P#P  k111 kd111: ERK_PP + (ErbB4:ErbB2)_P:GAP:Grb2:Gab1:_PP <=> (ErbB4:ErbB2)_P:GAP:Grb2:Gab1_P:ERK_PP
   rate = k111 * c59 * c487 - kd111 * c480
736. v750 (ERK#P#P)_i +  (ErbB4:ErbB2)#P:GAP:Grb2:Gab1:#P#P  -> (ErbB4:ErbB2)#P:GAP:Grb2:Gab1#P:ERK#P#P_i  k111 kd111: (ERK_PP)_i + (ErbB4:ErbB2)_P:GAP:Grb2:Gab1:_PP <=> (ErbB4:ErbB2)_P:GAP:Grb2:Gab1_P:ERK_PP_i
   rate = k111 * c83 * c487 - kd111 * c481
737. v751 Ras:GDP +  2(EGF:ErbB1)#P:GAP:Grb2:Gab1#P:PI3K  -> 2(EGF:ErbB1)#P:GAP:Grb2:(Gab1#P):PI3K:Ras:GDP  k112 kd112: Ras:GDP + 2(EGF:ErbB1)_P:GAP:Grb2:Gab1_P:PI3K <=> 2(EGF:ErbB1)_P:GAP:Grb2:(Gab1_P):PI3K:Ras:GDP
   rate = k112 * c26 * c104 - kd112 * c264
738. v752 Ras:GDP +  (ErbB1:ErbB2)#P:GAP:Grb2:Gab1#P:PI3K  -> (ErbB1:ErbB2)#P:GAP:Grb2:Gab1#P:PI3K:Ras:GDP  k112 kd112: Ras:GDP + (ErbB1:ErbB2)_P:GAP:Grb2:Gab1_P:PI3K <=> (ErbB1:ErbB2)_P:GAP:Grb2:Gab1_P:PI3K:Ras:GDP
   rate = k112 * c26 * c261 - kd112 * c265
739. v753 Ras:GDP +  (ErbB1:ErbB3)#P:GAP:Grb2:Gab1#P:PI3K  -> (ErbB1:ErbB3)#P:GAP:Grb2:Gab1#P:PI3K:Ras:GDP  k112 kd112: Ras:GDP + (ErbB1:ErbB3)_P:GAP:Grb2:Gab1_P:PI3K <=> (ErbB1:ErbB3)_P:GAP:Grb2:Gab1_P:PI3K:Ras:GDP
   rate = k112 * c26 * c262 - kd112 * c266
740. v754 Ras:GDP +  (ErbB1:ErbB4)#P:GAP:Grb2:Gab1#P:PI3K  -> (ErbB1:ErbB4)#P:GAP:Grb2:Gab1#P:PI3K:Ras:GDP  k112 kd112: Ras:GDP + (ErbB1:ErbB4)_P:GAP:Grb2:Gab1_P:PI3K <=> (ErbB1:ErbB4)_P:GAP:Grb2:Gab1_P:PI3K:Ras:GDP
   rate = k112 * c26 * c263 - kd112 * c267
741. v755 Ras:GDP +  2(ErbB2)#P:GAP:Grb2:Gab1#P:PI3K  -> 2(ErbB2)#P:GAP:Grb2:Gab1#P:PI3K:Ras:GDP  k112 kd112: Ras:GDP + 2(ErbB2)_P:GAP:Grb2:Gab1_P:PI3K <=> 2(ErbB2)_P:GAP:Grb2:Gab1_P:PI3K:Ras:GDP
   rate = k112 * c26 * c324 - kd112 * c268
742. v756 Ras:GDP +  (ErbB3:ErbB2)#P:GAP:Grb2:Gab1#P:PI3K  -> (ErbB3:ErbB2)#P:GAP:Grb2:Gab1#P:PI3K:Ras:GDP  k112 kd112: Ras:GDP + (ErbB3:ErbB2)_P:GAP:Grb2:Gab1_P:PI3K <=> (ErbB3:ErbB2)_P:GAP:Grb2:Gab1_P:PI3K:Ras:GDP
   rate = k112 * c26 * c405 - kd112 * c269
743. v757 Ras:GDP +  (ErbB4:ErbB2)#P:GAP:Grb2:Gab1#P:PI3K  -> (ErbB4:ErbB2)#P:GAP:Grb2:Gab1#P:PI3K:Ras:GDP  k112 kd112: Ras:GDP + (ErbB4:ErbB2)_P:GAP:Grb2:Gab1_P:PI3K <=> (ErbB4:ErbB2)_P:GAP:Grb2:Gab1_P:PI3K:Ras:GDP
   rate = k112 * c26 * c408 - kd112 * c325
744. v758 Ras:GTP +  2(EGF:ErbB1)#P:GAP:Grb2:Gab1#P:PI3K  -> 2(EGF:ErbB1)#P:GAP:Grb2:(Gab1#P):PI3K:Ras:GDP  k113 kd113: Ras:GTP + 2(EGF:ErbB1)_P:GAP:Grb2:Gab1_P:PI3K <=> 2(EGF:ErbB1)_P:GAP:Grb2:(Gab1_P):PI3K:Ras:GDP
   rate = k113 * c28 * c104 - kd113 * c264
745. v759 Ras:GTP +  (ErbB1:ErbB2)#P:GAP:Grb2:Gab1#P:PI3K  -> (ErbB1:ErbB2)#P:GAP:Grb2:Gab1#P:PI3K:Ras:GDP  k113 kd113: Ras:GTP + (ErbB1:ErbB2)_P:GAP:Grb2:Gab1_P:PI3K <=> (ErbB1:ErbB2)_P:GAP:Grb2:Gab1_P:PI3K:Ras:GDP
   rate = k113 * c28 * c261 - kd113 * c265
746. v760 Ras:GTP +  (ErbB1:ErbB3)#P:GAP:Grb2:Gab1#P:PI3K  -> (ErbB1:ErbB3)#P:GAP:Grb2:Gab1#P:PI3K:Ras:GDP  k113 kd113: Ras:GTP + (ErbB1:ErbB3)_P:GAP:Grb2:Gab1_P:PI3K <=> (ErbB1:ErbB3)_P:GAP:Grb2:Gab1_P:PI3K:Ras:GDP
   rate = k113 * c28 * c262 - kd113 * c266
747. v761 Ras:GTP +  (ErbB1:ErbB4)#P:GAP:Grb2:Gab1#P:PI3K  -> (ErbB1:ErbB4)#P:GAP:Grb2:Gab1#P:PI3K:Ras:GDP  k113 kd113: Ras:GTP + (ErbB1:ErbB4)_P:GAP:Grb2:Gab1_P:PI3K <=> (ErbB1:ErbB4)_P:GAP:Grb2:Gab1_P:PI3K:Ras:GDP
   rate = k113 * c28 * c263 - kd113 * c267
748. v762 Ras:GTP +  2(ErbB2)#P:GAP:Grb2:Gab1#P:PI3K  -> 2(ErbB2)#P:GAP:Grb2:Gab1#P:PI3K:Ras:GDP  k113 kd113: Ras:GTP + 2(ErbB2)_P:GAP:Grb2:Gab1_P:PI3K <=> 2(ErbB2)_P:GAP:Grb2:Gab1_P:PI3K:Ras:GDP
   rate = k113 * c28 * c324 - kd113 * c268
749. v763 Ras:GTP +  (ErbB3:ErbB2)#P:GAP:Grb2:Gab1#P:PI3K  -> (ErbB3:ErbB2)#P:GAP:Grb2:Gab1#P:PI3K:Ras:GDP  k113 kd113: Ras:GTP + (ErbB3:ErbB2)_P:GAP:Grb2:Gab1_P:PI3K <=> (ErbB3:ErbB2)_P:GAP:Grb2:Gab1_P:PI3K:Ras:GDP
   rate = k113 * c28 * c405 - kd113 * c269
750. v764 Ras:GTP +  (ErbB4:ErbB2)#P:GAP:Grb2:Gab1#P:Shp2  -> (ErbB4:ErbB2)#P:GAP:Grb2:Gab1#P:PI3K:Ras:GDP  k113 kd113: Ras:GTP + (ErbB4:ErbB2)_P:GAP:Grb2:Gab1_P:Shp2 <=> (ErbB4:ErbB2)_P:GAP:Grb2:Gab1_P:PI3K:Ras:GDP
   rate = k113 * c28 * c479 - kd113 * c325
751. v765 AKT#P#P +  Raf#P  -> AKT:P:P:Raf:P:Ser  k114 kd114: AKT:P:P + Raf_P <=> AKT:P:P:Raf:P:Ser
   rate = k114 * c497 * c45 - kd114 * c472
752. v766 AKT#P#P +  (Raf#P)_i  -> AKT:P:P:Raf:P:Ser_i  k114 kd114: AKT:P:P + (Raf_P)_i <=> AKT:P:P:Raf:P:Ser_i
   rate = k114 * c497 * c72 - kd114 * c484
753. v767 Raf:P:Ser +  AKT#P#P  -> AKT:P:P:Raf:P:Ser  k115 kd115: Raf:P:Ser + AKT:P:P <=> AKT:P:P:Raf:P:Ser
   rate = k115 * c485 * c497 - kd115 * c472
754. v768 Raf:P:Ser +  AKT#P#P  -> AKT:P:P:Raf:P:Ser_i  k115 kd115: Raf:P:Ser + AKT:P:P <=> AKT:P:P:Raf:P:Ser_i
   rate = k115 * c485 * c497 - kd115 * c484
755. v769 Pase3 +    -> MKP_deg  k116 kd116: Pase3 <=> MKP_deg
   rate = k116 * c60 - kd116 * c520
756. v770 Pase9t +  2(EGF:ErbB1):Gab1#P##  -> 2(EGF:ErbB1):Gab1#P##:Pase9t  k117 kd117: Pase9t + 2(EGF:ErbB1):Gab1_P# <=> 2(EGF:ErbB1):Gab1_P#:Pase9t
   rate = k117 * c521 * c488 - kd117 * c522
757. v771 Pase9t +  2(ErbB2)2:Gab1#P##  -> 2(ErbB2)2:Gab1#P##:Pase9t  k117 kd117: Pase9t + 2(ErbB2)2:Gab1_P# <=> 2(ErbB2)2:Gab1_P#:Pase9t
   rate = k117 * c521 * c490 - kd117 * c523
758. v772 Pase9t +  (ErbB1:ErbB3)#P:GAP:Grb2:Gab1##P  -> (ErbB1:ErbB3)#P:GAP:Grb2:Gab1##P:Pase9t  k117 kd117: Pase9t + (ErbB1:ErbB3)_P:GAP:Grb2:Gab1_P [plasma membrane] (c409) <=> (ErbB1:ErbB3)_P:GAP:Grb2:Gab1_P:Pase9t
   rate = k117 * c521 * c409 - kd117 * c411
759. v773 Pase9t +  (ErbB1:ErbB4)#P:GAP:Grb2:Gab1##P  -> (ErbB1:ErbB4)#P:GAP:Grb2:Gab1##P:Pase9t  k117 kd117: Pase9t + (ErbB1:ErbB4)_P:GAP:Grb2:Gab1_P [plasma membrane] (c410) <=> (ErbB1:ErbB4)_P:GAP:Grb2:Gab1_P:Pase9t
   rate = k117 * c521 * c410 - kd117 * c412
760. v774 Pase9t +  ErbB3/4:ErbB2:Gab1#P##  -> ErbB3/4:ErbB2:Gab1#P##:Pase9t  k117 kd117: Pase9t + ErbB3/4:ErbB2:Gab1_P# <=> ErbB3/4:ErbB2:Gab1_P#:Pase9t
   rate = k117 * c521 * c491 - kd117 * c456
761. v775 Pase9t +  ErbB1:ErbB:Gab1#P##  -> ErbB1:ErbB:Gab1#P##:Pase9t  k117 kd117: Pase9t + ErbB1:ErbB:Gab1_P# <=> ErbB1:ErbB:Gab1_P#:Pase9t
   rate = k117 * c521 * c430 - kd117 * c424
762. v776 Pase9t +  (ErbB4:ErbB2)#P:GAP:Grb2:Gab1:#P#P  -> (ErbB4:ErbB2)#P:GAP:Grb2:Gab1:#P#P:Pase9t  k117 kd117: Pase9t + (ErbB4:ErbB2)_P:GAP:Grb2:Gab1:_PP <=> (ErbB4:ErbB2)_P:GAP:Grb2:Gab1:_PP:Pase9t
   rate = k117 * c521 * c487 - kd117 * c407
763. v777 Pase9t +  2(EGF:ErbB1)#P:GAP:Grb2:(Gab1#P##)  -> 2(EGF:ErbB1):Gab1#P##:Pase9t  k118 kd118: Pase9t + 2(EGF:ErbB1)_P:GAP:Grb2:(Gab1_P#) <=> 2(EGF:ErbB1):Gab1_P#:Pase9t
   rate = k118 * c521 * c486 - kd118 * c522
764. v778 Pase9t +  2(ErbB2)#P:GAP:Grb2:Gab1#P  -> 2(ErbB2)2:Gab1#P##:Pase9t  k118 kd118: Pase9t + 2(ErbB2)_P:GAP:Grb2:Gab1_P <=> 2(ErbB2)2:Gab1_P#:Pase9t
   rate = k118 * c521 * c454 - kd118 * c523
765. v779 Pase9t +  (ErbB1:ErbB3)#P:GAP:Grb2:Gab1#P  -> (ErbB1:ErbB3)#P:GAP:Grb2:Gab1##P:Pase9t  k118 kd118: Pase9t + (ErbB1:ErbB3)_P:GAP:Grb2:Gab1_P [plasma membrane] (c446) <=> (ErbB1:ErbB3)_P:GAP:Grb2:Gab1_P:Pase9t
   rate = k118 * c521 * c446 - kd118 * c411
766. v780 Pase9t +  (ErbB1:ErbB4)#P:GAP:Grb2:Gab1#P  -> (ErbB1:ErbB4)#P:GAP:Grb2:Gab1##P:Pase9t  k118 kd118: Pase9t + (ErbB1:ErbB4)_P:GAP:Grb2:Gab1_P [plasma membrane] (c447) <=> (ErbB1:ErbB4)_P:GAP:Grb2:Gab1_P:Pase9t
   rate = k118 * c521 * c447 - kd118 * c412
767. v781 Pase9t +  (ErbB3:ErbB2)#P:GAP:Grb2:Gab1#P  -> ErbB3/4:ErbB2:Gab1#P##:Pase9t  k118 kd118: Pase9t + (ErbB3:ErbB2)_P:GAP:Grb2:Gab1_P <=> ErbB3/4:ErbB2:Gab1_P#:Pase9t
   rate = k118 * c521 * c457 - kd118 * c456
768. v782 Pase9t +  (ErbB1:ErbB2)#P:GAP:Grb2:Gab1#P  -> ErbB1:ErbB:Gab1#P##:Pase9t  k118 kd118: Pase9t + (ErbB1:ErbB2)_P:GAP:Grb2:Gab1_P <=> ErbB1:ErbB:Gab1_P#:Pase9t
   rate = k118 * c521 * c445 - kd118 * c424
769. v783 Pase9t +  (ErbB4:ErbB2)#P:GAP:Grb2:Gab1#P  -> (ErbB4:ErbB2)#P:GAP:Grb2:Gab1:#P#P:Pase9t  k118 kd118: Pase9t + (ErbB4:ErbB2)_P:GAP:Grb2:Gab1_P <=> (ErbB4:ErbB2)_P:GAP:Grb2:Gab1:_PP:Pase9t
   rate = k118 * c521 * c460 - kd118 * c407
770. v784 HRG  +  ErbB3  -> HRG:ErbB3  k119 kd119: HRG [medium] + ErbB3 [plasma membrane] <=> HRG:ErbB3
   rate = k119 * c514 * c140 - kd119 * c142
771. v785 ErbB4 +  HRG   -> HRG:ErbB4  k119 kd119: ErbB4 [plasma membrane] + HRG [medium] <=> HRG:ErbB4
   rate = k119 * c143 * c514 - kd119 * c144
772. v786 HRG:ErbB3 +  ErbB2  -> (HRG:ErbB3):ErbB2  k120 kd120: HRG:ErbB3 + ErbB2 [plasma membrane] <=> (HRG:ErbB3):ErbB2
   rate = k120 * c142 * c141 - kd120 * c355
773. v787 (HRG:ErbB3) +  ErbB2  -> (HRG:ErbB3):ErbB2)  k120 kd120: (HRG:ErbB3) + ErbB2 [endosomal membrane] <=> (HRG:ErbB3):ErbB2)
   rate = k120 * c157 * c155 - kd120 * c421
774. v788  +  HRG:ErbB4  ->   k120 kd120: ErbB2 [plasma membrane] + HRG:ErbB4 <=> (HRG:ErbB4):ErbB2
   rate = k120 * c141 * c144 - kd120 * c345
775. v789 HRG:ErbB3 +  ErbB1:ATP   -> (HRG:ErbB3:ErbB1)  k120b kd120: HRG:ErbB3 + ErbB1:ATP [plasma membrane] <=> (HRG:ErbB3:ErbB1) [plasma membrane]
   rate = k120b * c142 * c2 - kd120 * c516
776. v790 HRG:ErbB4 +  ErbB1:ATP   -> (HRG:ErbB4:ErbB1)  k120b kd120: HRG:ErbB4 + ErbB1:ATP [plasma membrane] <=> (HRG:ErbB4:ErbB1) [plasma membrane]
   rate = k120b * c144 * c2 - kd120 * c517
777. v791  +  (HRG:ErbB4)  ->   k120 kd120: ErbB2 [endosomal membrane] + (HRG:ErbB4) <=> ((HRG:ErbB4):ErbB2)
   rate = k120 * c155 * c158 - kd120 * c422
778. v792 ErbB1:ATP  +  (HRG:ErbB3)  -> (HRG:ErbB3:ErbB1)  k120b kd120: ErbB1:ATP [endosomal membrane] + (HRG:ErbB3) <=> (HRG:ErbB3:ErbB1) [endosomal membrane]
   rate = k120b * c6 * c157 - kd120 * c518
779. v793 ErbB1:ATP  +  (HRG:ErbB4)  -> (HRG:ErbB4:ErbB1)  k120b kd120: ErbB1:ATP [endosomal membrane] + (HRG:ErbB4) <=> (HRG:ErbB4:ErbB1) [endosomal membrane]
   rate = k120b * c6 * c158 - kd120 * c519
780. v794 ErbB1_h +  Inh  -> ErbB1_h:Inh  k97c kd97c: ErbB1_h + Inh <=> ErbB1_h:Inh
   rate = k97c * c532 * c285 - kd97c * c525
781. v795 EGF +  ErbB1_h:Inh  -> EGF:ErbB1_h:Inh  k1 kd1: EGF [medium] + ErbB1_h:Inh <=> EGF:ErbB1_h:Inh
   rate = k1 * c1 * c525 - kd1 * c526
782. v796 EGF:ErbB1:ATP +  EGF:ErbB1_h:Inh  -> EGF:ErbB1:ErbB1_h:Inh  k2 kd2: EGF:ErbB1:ATP [plasma membrane] + EGF:ErbB1_h:Inh <=> (EGF:ErbB1:ATP::EGF:ErbB1_h:Inh) [plasma membrane] (c527)
   rate = k2 * c3 * c526 - kd2 * c527
783. v797 EGF:ErbB1_h:Inh +  EGF:ErbB1_h:Inh  -> 2(EGF:ErbB1_h:Inh)  k2 kd2: EGF:ErbB1_h:Inh + EGF:ErbB1_h:Inh <=> 2(EGF:ErbB1_h:Inh)
   rate = k2 * c526 * c526 - kd2 * c528
784. v798 EGF +  ErbB1_h:ATP  -> EGF:ErbB1_h:ATP  k1 kd1: EGF [medium] + ErbB1_h:ATP [plasma membrane] <=> EGF:ErbB1_h:ATP
   rate = k1 * c1 * c524 - kd1 * c529
785. v799 ErbB1_h:ATP +    -> ErbB1_h:ATP  k6 kd6: ErbB1_h:ATP [plasma membrane] <=> ErbB1_h:ATP [endosomes]
   rate = k6 * c524 - kd6 * c530
786. v801 ErbB1_h:ATP +  EGF  -> EGF:ErbB1:ATP  k10b kd10: ErbB1_h:ATP [endosomes] + EGF [endosomes] <=> EGF:ErbB1:ATP [endosomal membrane]
   rate = k10b * c530 * c16 - kd10 * c10
787. v802 (EGF:ErbB1:ErbB1):Inh +  ATP  -> (EGF:ErbB1:ErbB1):Inh:ATP  k122 kd122: (EGF:ErbB1:ATP::EGF:ErbB1:Inh) + ATP  1.2e9 <=> (EGF:ErbB1:ATP::EGF:ErbB1:Inh)-HalfActive
   rate = k122 * c500 * c105 - kd122 * c115
788. v803 2(EGF:ErbB1)#P +  ATP  -> (EGF:ErbB1:ErbB1):Inh:ATP  k123 kd123: 2(EGF:ErbB1)_P [plasma membrane] + ATP  1.2e9 <=> (EGF:ErbB1:ATP::EGF:ErbB1:Inh)-HalfActive
   rate = k123h * c5 * c105 - kd123h * c115
789. v804 2(EGF:ErbB1)#P +  ATP  ->   k123 kd123: 2(EGF:ErbB1)_P [plasma membrane] + ATP  1.2e9 <=> 2(EGF:ErbB1:ATP)-FullActive
   rate = k123 * c5 * c105 - kd123 * c116
790. v805 EGF:ErbB1:ErbB1_h:Inh +  ATP  ->   k122 kd122: (EGF:ErbB1:ATP::EGF:ErbB1_h:Inh) [plasma membrane] (c527) + ATP  1.2e9 <=> (EGF:ErbB1:ATP::EGF:ErbB1_h:Inh)-HalfActive [cytoplasm]
   rate = k122 * c527 * c105 - kd122 * c121
791. v806 2(EGF:ErbB1)#P +  ATP  ->   k123 kd123: 2(EGF:ErbB1)_P [plasma membrane] + ATP  1.2e9 <=> (EGF:ErbB1:ATP::EGF:ErbB1_h:Inh)-HalfActive [cytoplasm]
   rate = k123h * c5 * c105 - kd123h * c121
792. v807 (ErbB1:ErbB2)#P +  ATP  -> EGF:ErbB1:ErbB2:ATP  k123 kd123: (ErbB1:ErbB2)_P [plasma membrane] + ATP  1.2e9 <=> EGF:ErbB1:ErbB2:ATP
   rate = k123 * c148 * c105 - kd123 * c122
793. v808 (ErbB1:ErbB2)#P +  ATP  -> (EGF:ErbB1:ErbB2):ATP  k123 kd123: (ErbB1:ErbB2)_P [endosomal membrane] + ATP  1.2e9 <=> (EGF:ErbB1:ErbB2):ATP
   rate = k123 * c162 * c105 - kd123 * c123
794. v809 (ErbB1:ErbB3)#P +  ATP  -> (EGF:ErbB1:ErbB3):ATP  k123 kd123: (ErbB1:ErbB3)_P [endosomal membrane] + ATP  1.2e9 <=> (EGF:ErbB1:ErbB3):ATP
   rate = k123 * c163 * c105 - kd123 * c124
795. v810 (ErbB1:ErbB4)#P +  ATP  -> (EGF:ErbB1:ErbB4):ATP  k123 kd123: (ErbB1:ErbB4)_P [endosomal membrane] + ATP  1.2e9 <=> (EGF:ErbB1:ErbB4):ATP
   rate = k123 * c164 * c105 - kd123 * c125
796. v811 2(EGF:ErbB1)#P +  ATP  -> 2(EGF:ErbB1):ATP  k123 kd123: 2(EGF:ErbB1)_P [endosomal membrane] + ATP  1.2e9 <=> 2(EGF:ErbB1):ATP
   rate = k123 * c8 * c105 - kd123 * c126
797. v812 (ErbB1:ErbB3)#P +  ATP  -> EGF:ErbB1:ErbB3:ATP  k123 kd123: (ErbB1:ErbB3)_P [plasma membrane] + ATP  1.2e9 <=> EGF:ErbB1:ErbB3:ATP
   rate = k123 * c149 * c105 - kd123 * c127
798. v813 (ErbB1:ErbB4)#P +  ATP  -> EGF:ErbB1:ErbB4:ATP  k123 kd123: (ErbB1:ErbB4)_P [plasma membrane] + ATP  1.2e9 <=> EGF:ErbB1:ErbB4:ATP
   rate = k123 * c150 * c105 - kd123 * c128
799. v814 2(ErbB2)#P +  ATP  -> ErbB2:ErbB2#P:ATP  k123 kd123: 2(ErbB2)_P [plasma membrane] + ATP  1.2e9 <=> ErbB2:ErbB2_P:ATP
   rate = k123 * c289 * c105 - kd123 * c129
800. v815 (ErbB1:ErbB2)#P:GAP:Grb2:Gab1#P +  ATP  -> (ErbB1:ErbB2)#P:GAP:Grb2:Gab1:ATP  k123 kd123: (ErbB1:ErbB2)_P:GAP:Grb2:Gab1_P + ATP  1.2e9 <=> (ErbB1:ErbB2)_P:GAP:Grb2:Gab1:ATP
   rate = k123 * c445 * c105 - kd123 * c130
801. v816 (ErbB1:ErbB3)#P:GAP:Grb2:Gab1#P +  ATP  -> (ErbB1:ErbB3)#P:GAP:Grb2:Gab1:ATP  k123 kd123: (ErbB1:ErbB3)_P:GAP:Grb2:Gab1_P [plasma membrane] (c446) + ATP  1.2e9 <=> (ErbB1:ErbB3)_P:GAP:Grb2:Gab1:ATP
   rate = k123 * c446 * c105 - kd123 * c131
802. v817 (ErbB1:ErbB4)#P:GAP:Grb2:Gab1#P +  ATP  -> (ErbB1:ErbB4)#P:GAP:Grb2:Gab1:ATP  k123 kd123: (ErbB1:ErbB4)_P:GAP:Grb2:Gab1_P [plasma membrane] (c447) + ATP  1.2e9 <=> (ErbB1:ErbB4)_P:GAP:Grb2:Gab1:ATP
   rate = k123 * c447 * c105 - kd123 * c132
803. v818 2(ErbB2)#P:GAP:Grb2:Gab1#P +  ATP  -> 2(ErbB2)#P:GAP:Grb2:Gab1:ATP  k123 kd123: 2(ErbB2)_P:GAP:Grb2:Gab1_P + ATP  1.2e9 <=> 2(ErbB2)_P:GAP:Grb2:Gab1:ATP
   rate = k123 * c454 * c105 - kd123 * c133
804. v819 (ErbB3:ErbB2)#P:GAP:Grb2:Gab1#P +  ATP  -> (ErbB3:ErbB2)#P:GAP:Grb2:Gab1:ATP  k123 kd123: (ErbB3:ErbB2)_P:GAP:Grb2:Gab1_P + ATP  1.2e9 <=> (ErbB3:ErbB2)_P:GAP:Grb2:Gab1:ATP
   rate = k123 * c457 * c105 - kd123 * c134
805. v820 (ErbB4:ErbB2)#P:GAP:Grb2:Gab1#P +  ATP  -> (ErbB4:ErbB2)#P:GAP:Grb2:Gab1:ATP  k123 kd123: (ErbB4:ErbB2)_P:GAP:Grb2:Gab1_P + ATP  1.2e9 <=> (ErbB4:ErbB2)_P:GAP:Grb2:Gab1:ATP
   rate = k123 * c460 * c105 - kd123 * c135
806. v821 2(EGF:ErbB1)#P:GAP:Grb2:(Gab1#P##) +  ATP  -> 2(EGF:ErbB1)#P:GAP:Grb2:Gab1:ATP  k123 kd123: 2(EGF:ErbB1)_P:GAP:Grb2:(Gab1_P#) + ATP  1.2e9 <=> 2(EGF:ErbB1)_P:GAP:Grb2:Gab1:ATP
   rate = k123 * c486 * c105 - kd123 * c136
807. v822 (ErbB1:ErbB3)#P +  ATP  -> (HRG:ErbB3:ErbB1):ATP  k123 kd123: (ErbB1:ErbB3)_P [plasma membrane] + ATP  1.2e9 <=> (HRG:ErbB3:ErbB1):ATP
   rate = k123 * c149 * c105 - kd123 * c137
808. v823 (ErbB1:ErbB4)#P +  ATP  -> (HRG:ErbB4:ErbB1):ATP  k123 kd123: (ErbB1:ErbB4)_P [plasma membrane] + ATP  1.2e9 <=> (HRG:ErbB4:ErbB1):ATP
   rate = k123 * c150 * c105 - kd123 * c138
809. v824 (ErbB4:ErbB2)#P +  ATP  -> (HRG:ErbB4):ErbB2:ATP  k123 kd123: (ErbB4:ErbB2)_P [plasma membrane] + ATP  1.2e9 <=> (HRG:ErbB4):ErbB2:ATP
   rate = k123 * c336 * c105 - kd123 * c139
810. v825 (ErbB3:ErbB2)#P +  ATP  -> (HRG:ErbB3):ErbB2:ATP  k123 kd123: (ErbB3:ErbB2)_P [plasma membrane] + ATP  1.2e9 <=> (HRG:ErbB3):ErbB2:ATP
   rate = k123 * c335 * c105 - kd123 * c168
811. v826 (ErbB3:ErbB2)#P +  ATP  -> (HRG:ErbB3):ErbB2):ATP  k123 kd123: (ErbB3:ErbB2)_P [endosomal membrane] + ATP  1.2e9 <=> ((HRG:ErbB3):ErbB2):ATP
   rate = k123 * c337 * c105 - kd123 * c169
812. v827 (ErbB4:ErbB2)#P +  ATP  -> (HRG:ErbB4):ErbB2):ATP  k123 kd123: (ErbB4:ErbB2)_P [endosomal membrane] + ATP  1.2e9 <=> ((HRG:ErbB4):ErbB2):ATP
   rate = k123 * c338 * c105 - kd123 * c170
813. v828 ErbB1  +  ATP  -> ErbB1:ATP   k122 kd122: ErbB1 + ATP  1.2e9 <=> ErbB1:ATP [plasma membrane]
   rate = k122 * c531 * c105 - kd122 * c2
814. v829 ErbB1_h +  ATP  -> ErbB1_h:ATP  k122 kd122: ErbB1_h + ATP  1.2e9 <=> ErbB1_h:ATP [plasma membrane]
   rate = k122 * c532 * c105 - kd122 * c524
815. v850 EGF:ErbB1:ATP + EGF:ErbB1_h:ATP -> EGF:ErbB1:ATP::EGF:ErbB1_h:ATP k2 kd2: EGF:ErbB1:ATP [plasma membrane] + EGF:ErbB1_h:ATP <=> (EGF:ErbB1:ATP::EGF:ErbB1_h:ATP)
   rate = k2 * c3 * c529 - kd2 * c550
816. v851 EGF:ErbB1:Inh + EGF:ErbB1_h:ATP -> EGF:ErbB1:Inh::EGF:ErbB1_h:ATP k2 kd2: EGF:ErbB1:Inh + EGF:ErbB1_h:ATP <=> (EGF:ErbB1:Inh::EGF:ErbB1_h:ATP)
   rate = k2 * c499 * c529 - kd2 * c551
817. v852 EGF:ErbB1_h:ATP + EGF:ErbB1_h:ATP -> 2(EGF:ErbB1_h:ATP) k2 kd2: EGF:ErbB1_h:ATP + EGF:ErbB1_h:ATP <=> 2(EGF:ErbB1_h:ATP)-FullActive [plasma membrane] (c552)
   rate = k2 * c529 * c529 - kd2 * c552
818. v853 EGF:ErbB1_h:ATP + EGF:ErbB1_h:Inh -> EGF:ErbB1_h:ATP::EGF:ErbB1_h:Inh k2 kd2: EGF:ErbB1_h:ATP + EGF:ErbB1_h:Inh <=> (EGF:ErbB1:ATP::EGF:ErbB1_h:Inh) [plasma membrane] (c553)
   rate = k2 * c529 * c526 - kd2 * c553
   with kd = 1
819. v854 EGF:ErbB1_h:Inh + EGF:ErbB1:Inh -> EGF:ErbB1_h:Inh::EGF:ErbB1:Inh k2 kd2: EGF:ErbB1_h:Inh + EGF:ErbB1:Inh <=> (EGF:ErbB1:Inh::EGF:ErbB1_h:Inh)
   rate = k2 * c526 * c499 - kd2 * c554
820. v855 EGF:ErbB1:ATP::EGF:ErbB1_h:ATP + ATP -> (EGF:ErbB1:ATP::EGF:ErbB1_h:ATP)-FullActive k122 kd122: (EGF:ErbB1:ATP::EGF:ErbB1_h:ATP) + ATP  1.2e9 <=> (EGF:ErbB1:ATP::EGF:ErbB1_h:ATP)-FullActive
   rate = k122 * c550 * c105 - kd122 * c555
821. v856 EGF:ErbB1:Inh::EGF:ErbB1_h:ATP + ATP -> (EGF:ErbB1:Inh::EGF:ErbB1_h:ATP)-HalfActive k122 kd122: (EGF:ErbB1:Inh::EGF:ErbB1_h:ATP) + ATP  1.2e9 <=> (EGF:ErbB1:Inh::EGF:ErbB1_h:ATP)-HalfActive
   rate = k122 * c551 * c105 - kd122 * c556
822. v857 2(EGF:ErbB1_h:ATP) + ATP -> 2(EGF:ErbB1_h:ATP)-FullActive k122 kd122: 2(EGF:ErbB1_h:ATP)-FullActive [plasma membrane] (c552) + ATP  1.2e9 <=> 2(EGF:ErbB1_h:ATP)-FullActive [plasma membrane] (c557)
   rate = k122 * c552 * c105 - kd122 * c557
823. v858 EGF:ErbB1_h:ATP::EGF:ErbB1_h:Inh + ATP -> (EGF:ErbB1_h:ATP::EGF:ErbB1_h:Inh)-HalfActive k122 kd122: (EGF:ErbB1:ATP::EGF:ErbB1_h:Inh) [plasma membrane] (c553) + ATP  1.2e9 <=> (EGF:ErbB1:ATP::EGF:ErbB1_h:Inh)-HalfActive [plasma membrane]
   rate = k122 * c553 * c105 - kd122 * c558
824. v859 2(EGF:ErbB1)#P + ATP -> (EGF:ErbB1:ATP::EGF:ErbB1_h:ATP)-FullActive k123 kd123: 2(EGF:ErbB1)_P [plasma membrane] + ATP  1.2e9 <=> (EGF:ErbB1:ATP::EGF:ErbB1_h:ATP)-FullActive
   rate = k123 * c5 * c105 - kd123 * c555
825. v860 2(EGF:ErbB1)#P + ATP -> (EGF:ErbB1:Inh::EGF:ErbB1_h:ATP)-HalfActive k123h kd123h: 2(EGF:ErbB1)_P [plasma membrane] + ATP  1.2e9 <=> (EGF:ErbB1:Inh::EGF:ErbB1_h:ATP)-HalfActive
   rate = k123h * c5 * c105 - kd123h * c556
826. v861 2(EGF:ErbB1)#P + ATP -> 2(EGF:ErbB1_h:ATP)-FullActive k123 kd123: 2(EGF:ErbB1)_P [plasma membrane] + ATP  1.2e9 <=> 2(EGF:ErbB1_h:ATP)-FullActive [plasma membrane] (c557)
   rate = k123 * c5 * c105 - kd123 * c557
827. v862 2(EGF:ErbB1)#P + ATP -> (EGF:ErbB1_h:ATP::EGF:ErbB1_h:Inh)-HalfActive k123h kd123h: 2(EGF:ErbB1)_P [plasma membrane] + ATP  1.2e9 <=> (EGF:ErbB1:ATP::EGF:ErbB1_h:Inh)-HalfActive [plasma membrane]
   rate = k123h * c5 * c105 - kd123h * c558

Rules and equations
- ERK_PP = c59 + c83 + c61 + c84 + c95 + c96 + c97 + c98 + c101 + c102 + c431 + c432 + c433 + c434 + c435 + c437 + c438 + c440 + c474 + c475 + c477 + c478 + c480 + c481
- AKT_PP = c497 + c498 + c472 + c484
- ERB_B1_P_dimer = c483 + c136 + c23 + c7 + c25 + c88 + c27 + c89 + c29 + c90 + c34 + c91 + c35 + c92 + c36 + c93 + c37 + c94 + c68 + c67 + c66 + c65 + c21 + c20 + c18 + c19 + c5 + c8 + c15 + c17 + c32 + c63 + c33 + c64 + c95 + c96 + c97 + c98 + c99 + c419 + c100 + c420 + c486 + c104 + c448 + c415 + c489 + c431 + c432 + c264
- ERB_B1_4_P = c429 + c132 + c191 + c197 + c200 + c206 + c209 + c215 + c218 + c224 + c227 + c233 + c245 + c251 + c254 + c260 + c236 + c242 + c239 + c257 + c248 + c230 + c221 + c212 + c203 + c194 + c150 + c164 + c167 + c153 + c182 + c185 + c173 + c176 + c447 + c263 + c451 + c282 + c466 + c438 + c440 + c410 + c267 + c412
- ERB_B1_3_P = c428 + c131 + c190 + c196 + c199 + c205 + c208 + c214 + c217 + c223 + c226 + c232 + c244 + c250 + c253 + c259 + c235 + c241 + c238 + c256 + c247 + c229 + c220 + c211 + c202 + c193 + c149 + c163 + c166 + c152 + c181 + c184 + c172 + c175 + c446 + c262 + c450 + c281 + c465 + c435 + c437 + c409 + c266 + c411
- ERB_B1_2_P = c427 + c130 + c189 + c195 + c198 + c204 + c207 + c213 + c216 + c222 + c225 + c231 + c243 + c249 + c252 + c258 + c234 + c240 + c237 + c255 + c246 + c228 + c219 + c210 + c201 + c192 + c148 + c162 + c165 + c151 + c180 + c183 + c171 + c174 + c445 + c261 + c449 + c416 + c464 + c433 + c434 + c265
- ERB_B1_P_tot = 2 * ERB_B1_P_dimer + ERB_B1_4_P + ERB_B1_3_P + ERB_B1_2_P
- model_time = time
- k116 = stepfunc(model_time, 2659.99, 0, 2660, 0.0150356)
- k97 = kd97 / KD_iressa_wt
- k97c = kd97c / KD_iressa_mt
- k1 = stepfunc(model_time, 1799.99, 0, 1800, 10000000)
- kd1 = stepfunc(model_time, 1799.99, 0, 1800, 0.0033)
- k1c = stepfunc(model_time, 1799.99, 0, 1800, 0)
- kd1c = stepfunc(model_time, 1799.99, 0, 1800, 0)
- kd1d = stepfunc(model_time, 1799.99, 0, 1800, 0)
- kd6 = stepfunc(model_time, 1799.99, 0, 1800, 5e-05)
- kd122 = stepfunc(model_time, 1799.99, 0, 1800, 1)
- k122 = stepfunc(model_time, 1799.99, 0, 1800, 1.8704e-08)
- k119 = stepfunc(model_time, 1799.99, 0, 1800, 10000000)

Functions
- stepfunc2(t, t_start, v_start, t_end, v_end) = {v_start if t < t_start; v_end if t > t_end; otherwise (v_end - v_start) / (t_end - t_start) * (t - t_start) + v_start}
- stepfunc(t, t_start, v_start, t_end, v_end) = {v_start if t < t_start; otherwise {v_end if t > t_end; otherwise (v_start + v_end) / 2 + (v_end - v_start) / 2 * sin(3.14 / 2 * (2 * t - t_end - t_start) / (t_end - t_start))}}

Parameters
EGFR_t (total EGF receptor) = 1.08e+06 item; ERK_t (total ERK) = 695000 item; AKT_t (total AKT) = 905000 item; k1d = 518; k2 = 7.44622e-06; kd2 = 0.16; k2b = 3.73632e-08; kd2b = 0.016; k3 = 1; kd3 = 0.001; k4 = 6.73e-06; kd4 = 0.000166
k4b = 0; kd4b = 0.000166; k5 = 0; kd5 = 0.80833; k5b = 0; kd5b = 0.0080833; kd5c = 0.162; k6 = 0.013; k8 = 5.91474e-07; kd8 = 0.2; kd8b = 0.02; k8b = 9.34641e-06
k10 = 140000; k10b = 0.05426; kd10 = 0.011; k13 = 0; kd13 = 0; k14 = 0; kd14 = 0; k15 = 1.667e-08; kd15 = 0; k16 = 1.67e-05; k16b = 1.667e-07; k17 = 1.67e-05
kd17 = 0.06; k18 = 2.5e-05; kd18 = 1.3; k19 = 1.667e-07; kd19 = 0.5; k20 = 1.1068e-05; kd20 = 0.4; k21 = 3.67e-07; kd21 = 0.23; k22 = 1.39338e-07; kd22 = 0.1; k23 = 6
kd23 = 0.06; kd24 = 0.55; k25 = 1.67e-05; kd25 = 0.0214; k28 = 5e-06; kd28 = 0.0053; k28b = 5e-06; kd28b = 0.0053; k29 = 1.17e-06; kd29 = 3.1; kd32 = 0.1; k32 = 4e-07
kd33 = 0.2; k33 = 3.5e-05; kd34 = 0.03; k34 = 7.5e-06; kd35 = 0.0015; k35 = 7.5e-06; k36 = 0.005; kd36 = 0; kd37 = 0.3; k37 = 1.5e-06; k40 = 5e-05; kd40 = 0.064
k41 = 5e-05; kd41 = 0.0429; k42 = 6e-05; kd42 = 0.0141589; kd43 = 31.6228; k43 = 0; kd44 = 0.01833; kd45 = 1.9; k45 = 0; kd47 = 0.8; k47 = 0; k48 = 2.37e-05
kd48 = 0.79; kd49 = 0.112387; k49 = 0; k50 = 4.74801e-08; kd50 = 0.252982; kd52 = 0.033; kd53 = 0.28; k53 = 0; kd55 = 70.1662; k55 = 0; kd56 = 5; k56 = 0.000397392
kd57 = 0.0076; k57 = 0; k58 = 8.33e-07; kd58 = 56.7862; k52 = 8.85125e-06; k44 = 1.07e-05; k60 = 0.00266742; kd60 = 0; k61 = 0.00057; kd61 = 0; kd63 = 0.275; k64 = 1.67e-05
kd64 = 0.3; kd65 = 0.2; k65 = 0; k66 = 1.5e-05; kd66 = 0.2; k67 = 5e-05; kd67 = 0.02; kd68 = 0.2; k68 = 0; kd68b = 20.5; k69 = 3.33e-05; kd69 = 0.1
k70 = 6.67e-07; kd70 = 0.1; k71 = 0; kd71 = 25.2; k72 = 0; kd72 = 5.01187; k73 = 0.00374845; kd73 = 0.5; k74 = 6.36184e-07; kd74 = 0.355656; kd75 = 0.00633957; k75 = 0
k76 = 0; kd76 = 142.262; kd60d = 0; k22b = 3.5e-05; kd22b = 0.1; kd34b = 0.1; k34b = 7.5e-05; k94b = 5e-05; k94 = 5e-05; kd94 = 0.01; k95 = 0; kd95 = 33
k96 = 1.67e-06; kd96 = 0.1; kd6b = 0; k7 = 5e-05; kd7 = 0.000138; k62b = 0.000416; kd60b = 0; k60c = 0.00052; k60b = 0.0471248; KD_iressa_wt = 3.5e-08; kd97 = 0.015; KD_iressa_mt = 3e-09
kd97c = 0.001; Kinh2 = 3e-07; kd98 = 0.001; k98 = 33300; Kinh4 = 0.113; kd99 = 0.5; k99 = 4.42; Kinh3 = 0.001; kd100 = 0.001; k100 = 1; k101 = 8.33e-07; kd101 = 0.03
k102 = 5e-07; kd102 = 5.61009; k103 = 8.36983e-09; kd103 = 0.016; k104 = 0; kd104 = 0.2; k105 = 6.67e-05; kd105 = 0.1; k106 = 1.33e-05; kd106 = 0.1; k106b = 2.63418e-08; kd106b = 0.1
k107 = 3.33e-05; kd107 = 0.1; k108 = 0; kd108 = 5; k109 = 5e-06; kd109 = 0.1; k110 = 0.000333; kd110 = 0.1; kd111 = 6.57; k111 = 0; k112 = 0.0047067; kd112 = 0.1
k113 = 0; kd113 = 177.828; k114 = 4.98816e-06; kd114 = 0.1; k115 = 0; kd115 = 1; kd116 = 0; k117 = 8.33e-08; kd117 = 0.1; k118 = 0; kd118 = 0.03; kd119 = 0.0103115
k120 = 1.48131e-08; kd120 = 0.1; k120b = 5.92538e-11; kd120b = 0.1; Ks = 0.001; k121 = 0.001; kd121 = 1; k123 = 0; kd123 = 0.177828; k6b = 0; KD_ATP = 0.0001; k123h = 0
kd123h = 0.1; KD = 1

This is Chen2009 - ErbB Signaling (BioModels BIOMD0000000255).

Organism: Homo sapiens
Publication: PMID 19156131
Annotated as: GO:0007265, GO:0000165, Reactome REACT_9417.3, GO:0007173

This is A431 IERMv1.0 model described in the article
Input-output behavior of ErbB signaling pathways as revealed by a mass action model trained against dynamic data.
William W Chen, Birgit Schoeberl, Paul J Jasper, Mario Niepel, Ulrik B Nielsen, Douglas A Lauffenburger and Peter K Sorger. Molecular Systems Biology 2009; 5:239. PMID: 19156131 , DOI: 10.1038/msb.2008.74
Abstract:
The ErbB signaling pathways, which regulate diverse physiological responses such as cell survival, proliferation and motility, have been subjected to extensive molecular analysis. Nonetheless, it remains poorly understood how different ligands induce different responses and how this is affected by oncogenic mutations. To quantify signal flow through ErbB-activated pathways we have constructed, trained and analyzed a mass action model of immediate-early signaling involving ErbB1-4 receptors (EGFR, HER2/Neu2, ErbB3 and ErbB4), and the MAPK and PI3K/Akt cascades. We find that parameter sensitivity is strongly dependent on the feature (e.g. ERK or Akt activation) or condition (e.g. EGF or heregulin stimulation) under examination and that this context dependence is informative with respect to mechanisms of signal propagation. Modeling predicts log-linear amplification so that significant ERK and Akt activation is observed at ligand concentrations far below the K(d) for receptor binding. However, MAPK and Akt modules isolated from the ErbB model continue to exhibit switch-like responses. Thus, key system-wide features of ErbB signaling arise from nonlinear interaction among signaling elements, the properties of which appear quite different in context and in isolation.
The sbml model is available as supplemental material to the article and at http://www.cdpcenter.org/resources/models/chen-et-al-2008/ . It was slightly changed to make it valid SBML and to incorporate the step functions, described in the readme file and needed for inhibitor preincubation. the equilibration processes end at 1800 sec, so to reproduce the dynamics shown in the publication and supplemental material, only the time points after 1800 need to be considered. The parameter set is the hand fitted one used for Sfigure 3 in the supplemental materials. All species are in molecules, apart from HRG, EGF and Inh, which are in M.
The results shown in SFigure 3 can be calculated dividing the parameters ERK_PP , AKT_PP and ERB_B1_P_tot by ERK_t , AKT_t and EGFR_t , respectively. Somehow we did not find the right scaleing factor for the phosphorylated ErbB1 receptor. Therefore the model does only qualitatively reproduces the timecourses shown in the first row of Sfigure 3. (part 9 of 9)